# Topoisomerase IV inhibitor
KEGG drug group DG01528

[Class]
* Other
* DG01529  Topoisomerase inhibitor

[Members]
* Ofloxacin
* D00453  Ofloxacin (JP17/USP/INN)  <JP/US>
* D08291  Ofloxacin hydrochloride
* Ciprofloxacin
* D00186  Ciprofloxacin (JP17/USP/INN)  <JP/US>
* D02216  Ciprofloxacin hydrochloride (USP); Ciprofloxacin hydrochloride hydrate (JP17)  <JP/US>
* D07702  Ciprofloxacin lactate
* D10822  Ciprofloxacin hydrate (JAN)
* Pefloxacin
* D02306  Pefloxacin (USAN/INN)
* D02307  Pefloxacin mesylate (USAN)
* Enoxacin
* D00310  Enoxacin (USAN/INN)
* D05461  Enoxacin hydrate (JP17)
* Norfloxacin
* D00210  Norfloxacin (JP17/USP/INN)  <JP>
* D08287  Norfloxacin nicotinate
* Lomefloxacin
* D02318  Lomefloxacin (USAN)
* D00873  Lomefloxacin hydrochloride (JAN/USAN)  <JP>
* D02541  Lomefloxacin mesylate (USAN)
* Rufloxacin
* D02474  Rufloxacin (INN)
* D08496  Rufloxacin hydrochloride
* Grepafloxacin
* C11368  Grepafloxacin
* D02178  Grepafloxacin hydrochloride (JAN/USAN)
* Levofloxacin
* D08120  Levofloxacin (INN)
* D00588  Levofloxacin (USP); Levofloxacin hydrate (JP17)  <JP/US>
* Trovafloxacin
* D08654  Trovafloxacin (INN)
* D02123  Trovafloxacin mesylate (USAN)
* Moxifloxacin
* D08237  Moxifloxacin (INN)
* D00874  Moxifloxacin hydrochloride (JAN/USP)  <JP/US>
* D11618  Moxifloxacin hydrochloride monohydrate  <US>
* Gemifloxacin
* D08012  Gemifloxacin (INN)
* D02471  Gemifloxacin mesylate (USAN)
* Gatifloxacin
* D08011  Gatifloxacin (INN)  <US>
* D00589  Gatifloxacin (USAN); Gatifloxacin hydrate (JP17)  <JP/US>
* Pazufloxacin
* D01153  Pazufloxacin (JAN/INN)
* D05382  Pazufloxacin mesilate (JP17)  <JP>
* Nalidixic acid
* D00183  Nalidixic acid (JP17/USP/INN)
* D05110  Nalidixate sodium (USAN)
* Alatrofloxacin
* D07562  Alatrofloxacin (INN)
* D02470  Alatrofloxacin mesylate (USAN)
* Delafloxacin
* D09330  Delafloxacin (USAN)
* D09331  Delafloxacin meglumine (USAN)  <US>
* Sarafloxacin
* D08506  Sarafloxacin (INN)
* D05802  Sarafloxacin hydrochloride (USAN)
* Tosufloxacin
* D02317  Tosufloxacin (USAN)
* D01996  Tosufloxacin tosylate hydrate (JP17)  <JP>
* Acorafloxacin
* D10435  Acorafloxacin (USAN)
* D10544  Acorafloxacin hydrochloride (USAN)
* D00590  Sparfloxacin (JAN/USAN/INN)
* D00872  Cinoxacin (JP17/USP/INN)
* D01144  Prulifloxacin (JAN/INN)  <JP>
* D01147  Nadifloxacin (JAN/INN)  <JP>
* D01716  Fleroxacin (JAN/USAN/INN)
* D02463  Balofloxacin hydrate (JAN)
* D02469  Temafloxacin hydrochloride (JAN/USAN)
* D02473  Enrofloxacin (USP/INN)
* D02475  Sitafloxacin (USAN); Sitafloxacin hydrate (JAN)  <JP>
* D02539  Clinafloxacin hydrochloride (USAN)
* D02540  Garenoxacin mesylate (USAN); Garenoxacin mesilate hydrate (JAN)  <JP>
* D05605  Premafloxacin (USAN/INN)
* D08299  Orbifloxacin (USP/INN)
* D08872  Besifloxacin hydrochloride (USAN)  <US>
